Organism: Escherichia coli K-12 MG1655
Source: RegulonDB 14.5
Location: 983075-984297, forward strand
Promoter sequences: the transcription start is the capital letter

Genes in order:
1. mepK (b0926): peptidoglycan L,D-endopeptidase
2. gloC (b0927): hydroxyacylglutathione hydrolase GloC

Transcription units:
- mepK, gloC, from promoter mepKp, start -52 from mepK, sequence cgtcactgctggggttgagtcatcttgacgtctgctttacgggcggttaaggtgcctcttGtgcgccagaagtgcatataa. Weak evidence.

Operon: mepK-gloC
